Hayer2005_AMPAR_traff_model0 (BioModels MODEL9086207764) (part 6 of 7)

Publication: PMID 16110334

256. PKA_slash_PKA_minus_active_slash_PKA_sbo_9_sbc__2: PKA_slash_PKA_minus_active_slash_PKA_sbo_9_sbc__slash_PKA_sbo_9_sbc__cplx [geometry] => AMPAR_memb_slash_A845_star__B831_star_845_star_ [geometry_sbo_1_sbc_] + PKA_slash_PKA_minus_active [geometry]
   rate = k3 * PKA_slash_PKA_minus_active_slash_PKA_sbo_9_sbc__slash_PKA_sbo_9_sbc__cplx
   with k3 = 5.4e-16 litre second^-1
257. PKA_slash_PKA_minus_active_slash_PKA_sbo_10_sbc__1: AMPAR_memb_slash_A_B831_star_ [geometry_sbo_1_sbc_] + PKA_slash_PKA_minus_active [geometry] <=> PKA_slash_PKA_minus_active_slash_PKA_sbo_10_sbc__slash_PKA_sbo_10_sbc__cplx [geometry]
   rate = k1 * AMPAR_memb_slash_A_B831_star_ * PKA_slash_PKA_minus_active - k2 * PKA_slash_PKA_minus_active_slash_PKA_sbo_10_sbc__slash_PKA_sbo_10_sbc__cplx
   with k1 = 3.99989e-17 litre^2 10^-6 mole^-1 second^-1, k2 = 2.16e-15 litre second^-1
258. PKA_slash_PKA_minus_active_slash_PKA_sbo_10_sbc__2: PKA_slash_PKA_minus_active_slash_PKA_sbo_10_sbc__slash_PKA_sbo_10_sbc__cplx [geometry] => AMPAR_memb_slash_A_B831_star_845_star_ [geometry_sbo_1_sbc_] + PKA_slash_PKA_minus_active [geometry]
   rate = k3 * PKA_slash_PKA_minus_active_slash_PKA_sbo_10_sbc__slash_PKA_sbo_10_sbc__cplx
   with k3 = 5.4e-16 litre second^-1
259. PKA_slash_PKA_minus_active_slash_PKA_sbo_11_sbc__1: AMPAR_memb_slash_A_B831_star_ [geometry_sbo_1_sbc_] + PKA_slash_PKA_minus_active [geometry] <=> PKA_slash_PKA_minus_active_slash_PKA_sbo_11_sbc__slash_PKA_sbo_11_sbc__cplx [geometry]
   rate = k1 * AMPAR_memb_slash_A_B831_star_ * PKA_slash_PKA_minus_active - k2 * PKA_slash_PKA_minus_active_slash_PKA_sbo_11_sbc__slash_PKA_sbo_11_sbc__cplx
   with k1 = 3.99989e-17 litre^2 10^-6 mole^-1 second^-1, k2 = 2.16e-15 litre second^-1
260. PKA_slash_PKA_minus_active_slash_PKA_sbo_11_sbc__2: PKA_slash_PKA_minus_active_slash_PKA_sbo_11_sbc__slash_PKA_sbo_11_sbc__cplx [geometry] => AMPAR_memb_slash_A845_star__B831_star_ [geometry_sbo_1_sbc_] + PKA_slash_PKA_minus_active [geometry]
   rate = k3 * PKA_slash_PKA_minus_active_slash_PKA_sbo_11_sbc__slash_PKA_sbo_11_sbc__cplx
   with k3 = 5.4e-16 litre second^-1
261. PKA_slash_PKA_minus_active_slash_PKA_sbo_12_sbc__1: AMPAR_memb_slash_A831_star__B831_star_845_star_ [geometry_sbo_1_sbc_] + PKA_slash_PKA_minus_active [geometry] <=> PKA_slash_PKA_minus_active_slash_PKA_sbo_12_sbc__slash_PKA_sbo_12_sbc__cplx [geometry]
   rate = k1 * AMPAR_memb_slash_A831_star__B831_star_845_star_ * PKA_slash_PKA_minus_active - k2 * PKA_slash_PKA_minus_active_slash_PKA_sbo_12_sbc__slash_PKA_sbo_12_sbc__cplx
   with k1 = 3.99989e-17 litre^2 10^-6 mole^-1 second^-1, k2 = 2.16e-15 litre second^-1
262. PKA_slash_PKA_minus_active_slash_PKA_sbo_12_sbc__2: PKA_slash_PKA_minus_active_slash_PKA_sbo_12_sbc__slash_PKA_sbo_12_sbc__cplx [geometry] => AMPAR_memb_slash_A835_star_845_star__B835_star_845_star_ [geometry_sbo_1_sbc_] + PKA_slash_PKA_minus_active [geometry]
   rate = k3 * PKA_slash_PKA_minus_active_slash_PKA_sbo_12_sbc__slash_PKA_sbo_12_sbc__cplx
   with k3 = 5.4e-16 litre second^-1
263. PKA_slash_PKA_minus_active_slash_PKA_sbo_13_sbc__1: AMPAR_memb_slash_A831_star_845_star__B831_star_ [geometry_sbo_1_sbc_] + PKA_slash_PKA_minus_active [geometry] <=> PKA_slash_PKA_minus_active_slash_PKA_sbo_13_sbc__slash_PKA_sbo_13_sbc__cplx [geometry]
   rate = k1 * AMPAR_memb_slash_A831_star_845_star__B831_star_ * PKA_slash_PKA_minus_active - k2 * PKA_slash_PKA_minus_active_slash_PKA_sbo_13_sbc__slash_PKA_sbo_13_sbc__cplx
   with k1 = 3.99989e-17 litre^2 10^-6 mole^-1 second^-1, k2 = 2.16e-15 litre second^-1
264. PKA_slash_PKA_minus_active_slash_PKA_sbo_13_sbc__2: PKA_slash_PKA_minus_active_slash_PKA_sbo_13_sbc__slash_PKA_sbo_13_sbc__cplx [geometry] => AMPAR_memb_slash_A835_star_845_star__B835_star_845_star_ [geometry_sbo_1_sbc_] + PKA_slash_PKA_minus_active [geometry]
   rate = k3 * PKA_slash_PKA_minus_active_slash_PKA_sbo_13_sbc__slash_PKA_sbo_13_sbc__cplx
   with k3 = 5.4e-16 litre second^-1
265. PKA_slash_PKA_minus_active_slash_PKA_sbo_14_sbc__1: AMPAR_memb_slash_A831_star__B831_star_ [geometry_sbo_1_sbc_] + PKA_slash_PKA_minus_active [geometry] <=> PKA_slash_PKA_minus_active_slash_PKA_sbo_14_sbc__slash_PKA_sbo_14_sbc__cplx [geometry]
   rate = k1 * AMPAR_memb_slash_A831_star__B831_star_ * PKA_slash_PKA_minus_active - k2 * PKA_slash_PKA_minus_active_slash_PKA_sbo_14_sbc__slash_PKA_sbo_14_sbc__cplx
   with k1 = 3.99989e-17 litre^2 10^-6 mole^-1 second^-1, k2 = 2.16e-15 litre second^-1
266. PKA_slash_PKA_minus_active_slash_PKA_sbo_14_sbc__2: PKA_slash_PKA_minus_active_slash_PKA_sbo_14_sbc__slash_PKA_sbo_14_sbc__cplx [geometry] => AMPAR_memb_slash_A831_star__B831_star_845_star_ [geometry_sbo_1_sbc_] + PKA_slash_PKA_minus_active [geometry]
   rate = k3 * PKA_slash_PKA_minus_active_slash_PKA_sbo_14_sbc__slash_PKA_sbo_14_sbc__cplx
   with k3 = 5.4e-16 litre second^-1
267. PKA_slash_PKA_minus_active_slash_PKA_sbo_15_sbc__1: AMPAR_memb_slash_A831_star__B831_star_ [geometry_sbo_1_sbc_] + PKA_slash_PKA_minus_active [geometry] <=> PKA_slash_PKA_minus_active_slash_PKA_sbo_15_sbc__slash_PKA_sbo_15_sbc__cplx [geometry]
   rate = k1 * AMPAR_memb_slash_A831_star__B831_star_ * PKA_slash_PKA_minus_active - k2 * PKA_slash_PKA_minus_active_slash_PKA_sbo_15_sbc__slash_PKA_sbo_15_sbc__cplx
   with k1 = 3.99989e-17 litre^2 10^-6 mole^-1 second^-1, k2 = 2.16e-15 litre second^-1
268. PKA_slash_PKA_minus_active_slash_PKA_sbo_15_sbc__2: PKA_slash_PKA_minus_active_slash_PKA_sbo_15_sbc__slash_PKA_sbo_15_sbc__cplx [geometry] => AMPAR_memb_slash_A831_star_845_star__B831_star_ [geometry_sbo_1_sbc_] + PKA_slash_PKA_minus_active [geometry]
   rate = k3 * PKA_slash_PKA_minus_active_slash_PKA_sbo_15_sbc__slash_PKA_sbo_15_sbc__cplx
   with k3 = 5.4e-16 litre second^-1
269. AC_slash_AC1_minus_CaM_slash_kenz: AC_slash_ATP [geometry] => AC_slash_cAMP [geometry]
   modifier: AC_slash_AC1_minus_CaM [geometry] (raises the rate)
   rate = kcat * AC_slash_AC1_minus_CaM * AC_slash_ATP / (Km + AC_slash_ATP)
   with kcat = 4.05e-16 litre second^-1, Km = 299.998 litre^-1 10^-6 mole
   17 Feb 2005 Halved Vmax as the amount of enzyme has been doubled to get an integer value in the spine. 18 Feb 2005. Updated Km from BRENDA: EC No 4.6.1.1 Rat Km: 0.95 mM Turnover 12/sec. Human Km: 0.3 mM 12 umol/min/mg for mammalia, turnover is 12/sec See PMID 8663304 by Dessauer and Gilman JBC 271 1996 Unfortunately turnover range is from 34 down to 0.1 in different studies, according to BRENDA.
270. AC_slash_AC2_star__slash_kenz: AC_slash_ATP [geometry] => AC_slash_cAMP [geometry]
   modifier: AC_slash_AC2_star_ [geometry] (raises the rate)
   rate = kcat * AC_slash_AC2_star_ * AC_slash_ATP / (Km + AC_slash_ATP)
   with kcat = 1.8e-16 litre second^-1, Km = 300.002 litre^-1 10^-6 mole
   Reduced Km to match expt data for basal activation of AC2 by PKC. Now k1 = 2.9e-6, k2 = 72, k3 = 18 18 Feb: Raised Km to 300 based on BRENDA data. Unlikely to make much difference, given the vast amount of ATP.
271. AC_slash_cAMP_minus_PDE_slash_PDE_1: AC_slash_cAMP [geometry] + AC_slash_cAMP_minus_PDE [geometry] <=> AC_slash_cAMP_minus_PDE_slash_PDE_slash_PDE_cplx [geometry]
   rate = k1 * AC_slash_cAMP * AC_slash_cAMP_minus_PDE - k2 * AC_slash_cAMP_minus_PDE_slash_PDE_slash_PDE_cplx
   with k1 = 2.26802e-16 litre^2 10^-6 mole^-1 second^-1, k2 = 3.6e-15 litre second^-1
   Best rates are from Conti et al Biochem 34 7979-7987 1995. Though these are for the Sertoli cell form, it looks like they carry nicely into alternatively spliced brain form. See Sette et al JBC 269:28 18271-18274 Km ~2 uM, Vmax est ~ 10 umol/min/mg for pure form. Brain protein is 93 kD but this was 67. So k3 ~10, k2 ~40, k1 ~4.2e-6
272. AC_slash_cAMP_minus_PDE_slash_PDE_2: AC_slash_cAMP_minus_PDE_slash_PDE_slash_PDE_cplx [geometry] => AC_slash_AMP [geometry] + AC_slash_cAMP_minus_PDE [geometry]
   rate = k3 * AC_slash_cAMP_minus_PDE_slash_PDE_slash_PDE_cplx
   with k3 = 9e-16 litre second^-1
273. AC_slash_cAMP_minus_PDE_star__slash_PDE_star__1: AC_slash_cAMP [geometry] + AC_slash_cAMP_minus_PDE_star_ [geometry] <=> AC_slash_cAMP_minus_PDE_star__slash_PDE_star__slash_PDE_star__cplx [geometry]
   rate = k1 * AC_slash_cAMP * AC_slash_cAMP_minus_PDE_star_ - k2 * AC_slash_cAMP_minus_PDE_star__slash_PDE_star__slash_PDE_star__cplx
   with k1 = 4.53598e-16 litre^2 10^-6 mole^-1 second^-1, k2 = 7.2e-15 litre second^-1
   This form has about twice the activity of the unphosphorylated form. See Sette et al JBC 269:28 18271-18274 1994. We\'ll ignore cGMP effects for now.
274. AC_slash_cAMP_minus_PDE_star__slash_PDE_star__2: AC_slash_cAMP_minus_PDE_star__slash_PDE_star__slash_PDE_star__cplx [geometry] => AC_slash_AMP [geometry] + AC_slash_cAMP_minus_PDE_star_ [geometry]
   rate = k3 * AC_slash_cAMP_minus_PDE_star__slash_PDE_star__slash_PDE_star__cplx
   with k3 = 1.8e-15 litre second^-1
275. AC_slash_PDE1_slash_PDE1_1: AC_slash_cAMP [geometry] + AC_slash_PDE1 [geometry] <=> AC_slash_PDE1_slash_PDE1_slash_PDE1_cplx [geometry]
   rate = k1 * AC_slash_cAMP * AC_slash_PDE1 - k2 * AC_slash_PDE1_slash_PDE1_slash_PDE1_cplx
   with k1 = 1.89001e-17 litre^2 10^-6 mole^-1 second^-1, k2 = 6.003e-16 litre second^-1
   Rate is 1/6 of the CaM stim form. We\'ll just reduce all lf k1, k2, k3 so that the Vmax goes down 1/6.
276. AC_slash_PDE1_slash_PDE1_2: AC_slash_PDE1_slash_PDE1_slash_PDE1_cplx [geometry] => AC_slash_AMP [geometry] + AC_slash_PDE1 [geometry]
   rate = k3 * AC_slash_PDE1_slash_PDE1_slash_PDE1_cplx
   with k3 = 1.5003e-16 litre second^-1
277. AC_slash_CaM_dot_PDE1_slash_CaM_dot_PDE1_1: AC_slash_cAMP [geometry] + AC_slash_CaM_dot_PDE1 [geometry] <=> AC_slash_CaM_dot_PDE1_slash_CaM_dot_PDE1_slash_CaM_dot_PDE1_cplx [geometry]
   rate = k1 * AC_slash_cAMP * AC_slash_CaM_dot_PDE1 - k2 * AC_slash_CaM_dot_PDE1_slash_CaM_dot_PDE1_slash_CaM_dot_PDE1_cplx
   with k1 = 1.13398e-16 litre^2 10^-6 mole^-1 second^-1, k2 = 3.6e-15 litre second^-1
   Max activity ~10umol/min/mg in presence of lots of CaM. Affinity is low, 40 uM. k3 = 10, k2 = 40, k1 = (50/40) / 6e5.
278. AC_slash_CaM_dot_PDE1_slash_CaM_dot_PDE1_2: AC_slash_CaM_dot_PDE1_slash_CaM_dot_PDE1_slash_CaM_dot_PDE1_cplx [geometry] => AC_slash_AMP [geometry] + AC_slash_CaM_dot_PDE1 [geometry]
   rate = k3 * AC_slash_CaM_dot_PDE1_slash_CaM_dot_PDE1_slash_CaM_dot_PDE1_cplx
   with k3 = 9e-16 litre second^-1
279. PP1_PSD_slash_PP1_minus_active_PSD_slash_Deph_minus_thr286_1: CaMKII_slash_CaMKII_minus_thr286_minus_CaM_minus_PSD [geometry_sbo_1_sbc_] + PP1_PSD_slash_PP1_minus_active_PSD [geometry_sbo_1_sbc_] <=> PP1_PSD_slash_PP1_minus_active_PSD_slash_Deph_minus_thr286_slash_Deph_minus_thr286_cplx [geometry_sbo_1_sbc_]
   rate = k1 * CaMKII_slash_CaMKII_minus_thr286_minus_CaM_minus_PSD * PP1_PSD_slash_PP1_minus_active_PSD - k2 * PP1_PSD_slash_PP1_minus_active_PSD_slash_Deph_minus_thr286_slash_Deph_minus_thr286_cplx
   with k1 = 6.2502e-17 litre^2 10^-6 mole^-1 second^-1, k2 = 1e-16 litre second^-1
280. PP1_PSD_slash_PP1_minus_active_PSD_slash_Deph_minus_thr286_2: PP1_PSD_slash_PP1_minus_active_PSD_slash_Deph_minus_thr286_slash_Deph_minus_thr286_cplx [geometry_sbo_1_sbc_] => CaMKII_slash_CaMKII_minus_CaM_minus_PSD [geometry_sbo_1_sbc_] + PP1_PSD_slash_PP1_minus_active_PSD [geometry_sbo_1_sbc_]
   rate = k3 * PP1_PSD_slash_PP1_minus_active_PSD_slash_Deph_minus_thr286_slash_Deph_minus_thr286_cplx
   with k3 = 2.5e-17 litre second^-1
281. PP1_PSD_slash_PP1_minus_active_PSD_slash_Deph_minus_thr286b_1: CaMKII_slash_CaMKII_minus_thr286_minus_PSD [geometry_sbo_1_sbc_] + PP1_PSD_slash_PP1_minus_active_PSD [geometry_sbo_1_sbc_] <=> PP1_PSD_slash_PP1_minus_active_PSD_slash_Deph_minus_thr286b_slash_Deph_minus_thr286b_cplx [geometry_sbo_1_sbc_]
   rate = k1 * CaMKII_slash_CaMKII_minus_thr286_minus_PSD * PP1_PSD_slash_PP1_minus_active_PSD - k2 * PP1_PSD_slash_PP1_minus_active_PSD_slash_Deph_minus_thr286b_slash_Deph_minus_thr286b_cplx
   with k1 = 6.2502e-17 litre^2 10^-6 mole^-1 second^-1, k2 = 1e-16 litre second^-1
282. PP1_PSD_slash_PP1_minus_active_PSD_slash_Deph_minus_thr286b_2: PP1_PSD_slash_PP1_minus_active_PSD_slash_Deph_minus_thr286b_slash_Deph_minus_thr286b_cplx [geometry_sbo_1_sbc_] => CaMKII_slash_CaMKII_minus_PSD [geometry_sbo_1_sbc_] + PP1_PSD_slash_PP1_minus_active_PSD [geometry_sbo_1_sbc_]
   rate = k3 * PP1_PSD_slash_PP1_minus_active_PSD_slash_Deph_minus_thr286b_slash_Deph_minus_thr286b_cplx
   with k3 = 2.5e-17 litre second^-1
283. PP1_PSD_slash_PP1_minus_active_PSD_slash_Deph_minus_thr305_1: CaMKII_slash_CaMKII_star__star__star__minus_PSD [geometry_sbo_1_sbc_] + PP1_PSD_slash_PP1_minus_active_PSD [geometry_sbo_1_sbc_] <=> PP1_PSD_slash_PP1_minus_active_PSD_slash_Deph_minus_thr305_slash_Deph_minus_thr305_cplx [geometry_sbo_1_sbc_]
   rate = k1 * CaMKII_slash_CaMKII_star__star__star__minus_PSD * PP1_PSD_slash_PP1_minus_active_PSD - k2 * PP1_PSD_slash_PP1_minus_active_PSD_slash_Deph_minus_thr305_slash_Deph_minus_thr305_cplx
   with k1 = 2.45142e-17 litre^2 10^-6 mole^-1 second^-1, k2 = 1e-16 litre second^-1
284. PP1_PSD_slash_PP1_minus_active_PSD_slash_Deph_minus_thr305_2: PP1_PSD_slash_PP1_minus_active_PSD_slash_Deph_minus_thr305_slash_Deph_minus_thr305_cplx [geometry_sbo_1_sbc_] => CaMKII_slash_CaMKII_minus_thr286_minus_PSD [geometry_sbo_1_sbc_] + PP1_PSD_slash_PP1_minus_active_PSD [geometry_sbo_1_sbc_]
   rate = k3 * PP1_PSD_slash_PP1_minus_active_PSD_slash_Deph_minus_thr305_slash_Deph_minus_thr305_cplx
   with k3 = 2.5e-17 litre second^-1
285. PP1_PSD_slash_PP1_minus_active_PSD_slash_Deph_minus_thr286c_1: CaMKII_slash_CaMKII_star__star__star__minus_PSD [geometry_sbo_1_sbc_] + PP1_PSD_slash_PP1_minus_active_PSD [geometry_sbo_1_sbc_] <=> PP1_PSD_slash_PP1_minus_active_PSD_slash_Deph_minus_thr286c_slash_Deph_minus_thr286c_cplx [geometry_sbo_1_sbc_]
   rate = k1 * CaMKII_slash_CaMKII_star__star__star__minus_PSD * PP1_PSD_slash_PP1_minus_active_PSD - k2 * PP1_PSD_slash_PP1_minus_active_PSD_slash_Deph_minus_thr286c_slash_Deph_minus_thr286c_cplx
   with k1 = 6.2502e-17 litre^2 10^-6 mole^-1 second^-1, k2 = 1e-16 litre second^-1
286. PP1_PSD_slash_PP1_minus_active_PSD_slash_Deph_minus_thr286c_2: PP1_PSD_slash_PP1_minus_active_PSD_slash_Deph_minus_thr286c_slash_Deph_minus_thr286c_cplx [geometry_sbo_1_sbc_] => CaMKII_slash_CaMKII_minus_thr305_minus_PSD [geometry_sbo_1_sbc_] + PP1_PSD_slash_PP1_minus_active_PSD [geometry_sbo_1_sbc_]
   rate = k3 * PP1_PSD_slash_PP1_minus_active_PSD_slash_Deph_minus_thr286c_slash_Deph_minus_thr286c_cplx
   with k3 = 2.5e-17 litre second^-1
287. PP1_PSD_slash_PP1_minus_active_PSD_slash_PP1_1: AMPAR_memb_slash_A845_star__B845_star_ [geometry_sbo_1_sbc_] + PP1_PSD_slash_PP1_minus_active_PSD [geometry_sbo_1_sbc_] <=> PP1_PSD_slash_PP1_minus_active_PSD_slash_PP1_slash_PP1_cplx [geometry_sbo_1_sbc_]
   rate = k1 * AMPAR_memb_slash_A845_star__B845_star_ * PP1_PSD_slash_PP1_minus_active_PSD - k2 * PP1_PSD_slash_PP1_minus_active_PSD_slash_PP1_slash_PP1_cplx
   with k1 = 8.7498e-18 litre^2 10^-6 mole^-1 second^-1, k2 = 6.8e-18 litre second^-1
288. PP1_PSD_slash_PP1_minus_active_PSD_slash_PP1_2: PP1_PSD_slash_PP1_minus_active_PSD_slash_PP1_slash_PP1_cplx [geometry_sbo_1_sbc_] => AMPAR_memb_slash_A_B845_star_ [geometry_sbo_1_sbc_] + PP1_PSD_slash_PP1_minus_active_PSD [geometry_sbo_1_sbc_]
   rate = k3 * PP1_PSD_slash_PP1_minus_active_PSD_slash_PP1_slash_PP1_cplx
   with k3 = 1.7e-18 litre second^-1
289. PP1_PSD_slash_PP1_minus_active_PSD_slash_PP1_sbo_1_sbc__1: AMPAR_memb_slash_A845_star__B845_star_ [geometry_sbo_1_sbc_] + PP1_PSD_slash_PP1_minus_active_PSD [geometry_sbo_1_sbc_] <=> PP1_PSD_slash_PP1_minus_active_PSD_slash_PP1_sbo_1_sbc__slash_PP1_sbo_1_sbc__cplx [geometry_sbo_1_sbc_]
   rate = k1 * AMPAR_memb_slash_A845_star__B845_star_ * PP1_PSD_slash_PP1_minus_active_PSD - k2 * PP1_PSD_slash_PP1_minus_active_PSD_slash_PP1_sbo_1_sbc__slash_PP1_sbo_1_sbc__cplx
   with k1 = 8.7498e-18 litre^2 10^-6 mole^-1 second^-1, k2 = 6.8e-18 litre second^-1
290. PP1_PSD_slash_PP1_minus_active_PSD_slash_PP1_sbo_1_sbc__2: PP1_PSD_slash_PP1_minus_active_PSD_slash_PP1_sbo_1_sbc__slash_PP1_sbo_1_sbc__cplx [geometry_sbo_1_sbc_] => AMPAR_memb_slash_A845_star__B [geometry_sbo_1_sbc_] + PP1_PSD_slash_PP1_minus_active_PSD [geometry_sbo_1_sbc_]
   rate = k3 * PP1_PSD_slash_PP1_minus_active_PSD_slash_PP1_sbo_1_sbc__slash_PP1_sbo_1_sbc__cplx
   with k3 = 1.7e-18 litre second^-1
291. PP1_PSD_slash_PP1_minus_active_PSD_slash_PP1_sbo_2_sbc__1: AMPAR_memb_slash_A845_star__B [geometry_sbo_1_sbc_] + PP1_PSD_slash_PP1_minus_active_PSD [geometry_sbo_1_sbc_] <=> PP1_PSD_slash_PP1_minus_active_PSD_slash_PP1_sbo_2_sbc__slash_PP1_sbo_2_sbc__cplx [geometry_sbo_1_sbc_]
   rate = k1 * AMPAR_memb_slash_A845_star__B * PP1_PSD_slash_PP1_minus_active_PSD - k2 * PP1_PSD_slash_PP1_minus_active_PSD_slash_PP1_sbo_2_sbc__slash_PP1_sbo_2_sbc__cplx
   with k1 = 8.7498e-18 litre^2 10^-6 mole^-1 second^-1, k2 = 6.8e-18 litre second^-1
292. PP1_PSD_slash_PP1_minus_active_PSD_slash_PP1_sbo_2_sbc__2: PP1_PSD_slash_PP1_minus_active_PSD_slash_PP1_sbo_2_sbc__slash_PP1_sbo_2_sbc__cplx [geometry_sbo_1_sbc_] => AMPAR_memb_slash_A_B [geometry_sbo_1_sbc_] + PP1_PSD_slash_PP1_minus_active_PSD [geometry_sbo_1_sbc_]
   rate = k3 * PP1_PSD_slash_PP1_minus_active_PSD_slash_PP1_sbo_2_sbc__slash_PP1_sbo_2_sbc__cplx
   with k3 = 1.7e-18 litre second^-1
293. PP1_PSD_slash_PP1_minus_active_PSD_slash_PP1_sbo_3_sbc__1: AMPAR_memb_slash_A_B845_star_ [geometry_sbo_1_sbc_] + PP1_PSD_slash_PP1_minus_active_PSD [geometry_sbo_1_sbc_] <=> PP1_PSD_slash_PP1_minus_active_PSD_slash_PP1_sbo_3_sbc__slash_PP1_sbo_3_sbc__cplx [geometry_sbo_1_sbc_]
   rate = k1 * AMPAR_memb_slash_A_B845_star_ * PP1_PSD_slash_PP1_minus_active_PSD - k2 * PP1_PSD_slash_PP1_minus_active_PSD_slash_PP1_sbo_3_sbc__slash_PP1_sbo_3_sbc__cplx
   with k1 = 8.7498e-18 litre^2 10^-6 mole^-1 second^-1, k2 = 6.8e-18 litre second^-1
294. PP1_PSD_slash_PP1_minus_active_PSD_slash_PP1_sbo_3_sbc__2: PP1_PSD_slash_PP1_minus_active_PSD_slash_PP1_sbo_3_sbc__slash_PP1_sbo_3_sbc__cplx [geometry_sbo_1_sbc_] => AMPAR_memb_slash_A_B [geometry_sbo_1_sbc_] + PP1_PSD_slash_PP1_minus_active_PSD [geometry_sbo_1_sbc_]
   rate = k3 * PP1_PSD_slash_PP1_minus_active_PSD_slash_PP1_sbo_3_sbc__slash_PP1_sbo_3_sbc__cplx
   with k3 = 1.7e-18 litre second^-1
295. PP1_PSD_slash_PP1_minus_active_PSD_slash_PP1_sbo_4_sbc__1: AMPAR_memb_slash_A831_star_845_star__B845_star_ [geometry_sbo_1_sbc_] + PP1_PSD_slash_PP1_minus_active_PSD [geometry_sbo_1_sbc_] <=> PP1_PSD_slash_PP1_minus_active_PSD_slash_PP1_sbo_4_sbc__slash_PP1_sbo_4_sbc__cplx [geometry_sbo_1_sbc_]
   rate = k1 * AMPAR_memb_slash_A831_star_845_star__B845_star_ * PP1_PSD_slash_PP1_minus_active_PSD - k2 * PP1_PSD_slash_PP1_minus_active_PSD_slash_PP1_sbo_4_sbc__slash_PP1_sbo_4_sbc__cplx
   with k1 = 8.7498e-18 litre^2 10^-6 mole^-1 second^-1, k2 = 6.8e-18 litre second^-1
296. PP1_PSD_slash_PP1_minus_active_PSD_slash_PP1_sbo_4_sbc__2: PP1_PSD_slash_PP1_minus_active_PSD_slash_PP1_sbo_4_sbc__slash_PP1_sbo_4_sbc__cplx [geometry_sbo_1_sbc_] => AMPAR_memb_slash_A831_star__B845_star_ [geometry_sbo_1_sbc_] + PP1_PSD_slash_PP1_minus_active_PSD [geometry_sbo_1_sbc_]
   rate = k3 * PP1_PSD_slash_PP1_minus_active_PSD_slash_PP1_sbo_4_sbc__slash_PP1_sbo_4_sbc__cplx
   with k3 = 1.7e-18 litre second^-1
297. PP1_PSD_slash_PP1_minus_active_PSD_slash_PP1_sbo_5_sbc__1: AMPAR_memb_slash_A831_star_845_star__B845_star_ [geometry_sbo_1_sbc_] + PP1_PSD_slash_PP1_minus_active_PSD [geometry_sbo_1_sbc_] <=> PP1_PSD_slash_PP1_minus_active_PSD_slash_PP1_sbo_5_sbc__slash_PP1_sbo_5_sbc__cplx [geometry_sbo_1_sbc_]
   rate = k1 * AMPAR_memb_slash_A831_star_845_star__B845_star_ * PP1_PSD_slash_PP1_minus_active_PSD - k2 * PP1_PSD_slash_PP1_minus_active_PSD_slash_PP1_sbo_5_sbc__slash_PP1_sbo_5_sbc__cplx
   with k1 = 8.7498e-18 litre^2 10^-6 mole^-1 second^-1, k2 = 6.8e-18 litre second^-1
298. PP1_PSD_slash_PP1_minus_active_PSD_slash_PP1_sbo_5_sbc__2: PP1_PSD_slash_PP1_minus_active_PSD_slash_PP1_sbo_5_sbc__slash_PP1_sbo_5_sbc__cplx [geometry_sbo_1_sbc_] => AMPAR_memb_slash_A831_star_845_star__B [geometry_sbo_1_sbc_] + PP1_PSD_slash_PP1_minus_active_PSD [geometry_sbo_1_sbc_]
   rate = k3 * PP1_PSD_slash_PP1_minus_active_PSD_slash_PP1_sbo_5_sbc__slash_PP1_sbo_5_sbc__cplx
   with k3 = 1.7e-18 litre second^-1
299. PP1_PSD_slash_PP1_minus_active_PSD_slash_PP1_sbo_6_sbc__1: AMPAR_memb_slash_A831_star__B845_star_ [geometry_sbo_1_sbc_] + PP1_PSD_slash_PP1_minus_active_PSD [geometry_sbo_1_sbc_] <=> PP1_PSD_slash_PP1_minus_active_PSD_slash_PP1_sbo_6_sbc__slash_PP1_sbo_6_sbc__cplx [geometry_sbo_1_sbc_]
   rate = k1 * AMPAR_memb_slash_A831_star__B845_star_ * PP1_PSD_slash_PP1_minus_active_PSD - k2 * PP1_PSD_slash_PP1_minus_active_PSD_slash_PP1_sbo_6_sbc__slash_PP1_sbo_6_sbc__cplx
   with k1 = 8.7498e-18 litre^2 10^-6 mole^-1 second^-1, k2 = 6.8e-18 litre second^-1
300. PP1_PSD_slash_PP1_minus_active_PSD_slash_PP1_sbo_6_sbc__2: PP1_PSD_slash_PP1_minus_active_PSD_slash_PP1_sbo_6_sbc__slash_PP1_sbo_6_sbc__cplx [geometry_sbo_1_sbc_] => AMPAR_memb_slash_A831_star__B [geometry_sbo_1_sbc_] + PP1_PSD_slash_PP1_minus_active_PSD [geometry_sbo_1_sbc_]
   rate = k3 * PP1_PSD_slash_PP1_minus_active_PSD_slash_PP1_sbo_6_sbc__slash_PP1_sbo_6_sbc__cplx
   with k3 = 1.7e-18 litre second^-1
301. PP1_PSD_slash_PP1_minus_active_PSD_slash_PP1_sbo_7_sbc__1: AMPAR_memb_slash_A831_star_845_star__B [geometry_sbo_1_sbc_] + PP1_PSD_slash_PP1_minus_active_PSD [geometry_sbo_1_sbc_] <=> PP1_PSD_slash_PP1_minus_active_PSD_slash_PP1_sbo_7_sbc__slash_PP1_sbo_7_sbc__cplx [geometry_sbo_1_sbc_]
   rate = k1 * AMPAR_memb_slash_A831_star_845_star__B * PP1_PSD_slash_PP1_minus_active_PSD - k2 * PP1_PSD_slash_PP1_minus_active_PSD_slash_PP1_sbo_7_sbc__slash_PP1_sbo_7_sbc__cplx
   with k1 = 8.7498e-18 litre^2 10^-6 mole^-1 second^-1, k2 = 6.8e-18 litre second^-1
302. PP1_PSD_slash_PP1_minus_active_PSD_slash_PP1_sbo_7_sbc__2: PP1_PSD_slash_PP1_minus_active_PSD_slash_PP1_sbo_7_sbc__slash_PP1_sbo_7_sbc__cplx [geometry_sbo_1_sbc_] => AMPAR_memb_slash_A831_star__B [geometry_sbo_1_sbc_] + PP1_PSD_slash_PP1_minus_active_PSD [geometry_sbo_1_sbc_]
   rate = k3 * PP1_PSD_slash_PP1_minus_active_PSD_slash_PP1_sbo_7_sbc__slash_PP1_sbo_7_sbc__cplx
   with k3 = 1.7e-18 litre second^-1
303. PP1_PSD_slash_PP1_minus_active_PSD_slash_PP1_sbo_8_sbc__1: AMPAR_memb_slash_A831_star_845_star__B845_star_ [geometry_sbo_1_sbc_] + PP1_PSD_slash_PP1_minus_active_PSD [geometry_sbo_1_sbc_] <=> PP1_PSD_slash_PP1_minus_active_PSD_slash_PP1_sbo_8_sbc__slash_PP1_sbo_8_sbc__cplx [geometry_sbo_1_sbc_]
   rate = k1 * AMPAR_memb_slash_A831_star_845_star__B845_star_ * PP1_PSD_slash_PP1_minus_active_PSD - k2 * PP1_PSD_slash_PP1_minus_active_PSD_slash_PP1_sbo_8_sbc__slash_PP1_sbo_8_sbc__cplx
   with k1 = 8.7498e-18 litre^2 10^-6 mole^-1 second^-1, k2 = 1.4e-17 litre second^-1
304. PP1_PSD_slash_PP1_minus_active_PSD_slash_PP1_sbo_8_sbc__2: PP1_PSD_slash_PP1_minus_active_PSD_slash_PP1_sbo_8_sbc__slash_PP1_sbo_8_sbc__cplx [geometry_sbo_1_sbc_] => AMPAR_memb_slash_A845_star__B845_star_ [geometry_sbo_1_sbc_] + PP1_PSD_slash_PP1_minus_active_PSD [geometry_sbo_1_sbc_]
   rate = k3 * PP1_PSD_slash_PP1_minus_active_PSD_slash_PP1_sbo_8_sbc__slash_PP1_sbo_8_sbc__cplx
   with k3 = 3.5e-18 litre second^-1
305. PP1_PSD_slash_PP1_minus_active_PSD_slash_PP1_sbo_9_sbc__1: AMPAR_memb_slash_A831_star__B845_star_ [geometry_sbo_1_sbc_] + PP1_PSD_slash_PP1_minus_active_PSD [geometry_sbo_1_sbc_] <=> PP1_PSD_slash_PP1_minus_active_PSD_slash_PP1_sbo_9_sbc__slash_PP1_sbo_9_sbc__cplx [geometry_sbo_1_sbc_]
   rate = k1 * AMPAR_memb_slash_A831_star__B845_star_ * PP1_PSD_slash_PP1_minus_active_PSD - k2 * PP1_PSD_slash_PP1_minus_active_PSD_slash_PP1_sbo_9_sbc__slash_PP1_sbo_9_sbc__cplx
   with k1 = 8.7498e-18 litre^2 10^-6 mole^-1 second^-1, k2 = 1.4e-17 litre second^-1
306. PP1_PSD_slash_PP1_minus_active_PSD_slash_PP1_sbo_9_sbc__2: PP1_PSD_slash_PP1_minus_active_PSD_slash_PP1_sbo_9_sbc__slash_PP1_sbo_9_sbc__cplx [geometry_sbo_1_sbc_] => AMPAR_memb_slash_A_B845_star_ [geometry_sbo_1_sbc_] + PP1_PSD_slash_PP1_minus_active_PSD [geometry_sbo_1_sbc_]
   rate = k3 * PP1_PSD_slash_PP1_minus_active_PSD_slash_PP1_sbo_9_sbc__slash_PP1_sbo_9_sbc__cplx
   with k3 = 3.5e-18 litre second^-1
307. PP1_PSD_slash_PP1_minus_active_PSD_slash_PP1_sbo_10_sbc__1: AMPAR_memb_slash_A831_star_845_star__B [geometry_sbo_1_sbc_] + PP1_PSD_slash_PP1_minus_active_PSD [geometry_sbo_1_sbc_] <=> PP1_PSD_slash_PP1_minus_active_PSD_slash_PP1_sbo_10_sbc__slash_PP1_sbo_10_sbc__cplx [geometry_sbo_1_sbc_]
   rate = k1 * AMPAR_memb_slash_A831_star_845_star__B * PP1_PSD_slash_PP1_minus_active_PSD - k2 * PP1_PSD_slash_PP1_minus_active_PSD_slash_PP1_sbo_10_sbc__slash_PP1_sbo_10_sbc__cplx
   with k1 = 8.7498e-18 litre^2 10^-6 mole^-1 second^-1, k2 = 1.4e-17 litre second^-1
308. PP1_PSD_slash_PP1_minus_active_PSD_slash_PP1_sbo_10_sbc__2: PP1_PSD_slash_PP1_minus_active_PSD_slash_PP1_sbo_10_sbc__slash_PP1_sbo_10_sbc__cplx [geometry_sbo_1_sbc_] => AMPAR_memb_slash_A845_star__B [geometry_sbo_1_sbc_] + PP1_PSD_slash_PP1_minus_active_PSD [geometry_sbo_1_sbc_]
   rate = k3 * PP1_PSD_slash_PP1_minus_active_PSD_slash_PP1_sbo_10_sbc__slash_PP1_sbo_10_sbc__cplx
   with k3 = 3.5e-18 litre second^-1
309. PP1_PSD_slash_PP1_minus_active_PSD_slash_PP1_sbo_11_sbc__1: AMPAR_memb_slash_A831_star__B [geometry_sbo_1_sbc_] + PP1_PSD_slash_PP1_minus_active_PSD [geometry_sbo_1_sbc_] <=> PP1_PSD_slash_PP1_minus_active_PSD_slash_PP1_sbo_11_sbc__slash_PP1_sbo_11_sbc__cplx [geometry_sbo_1_sbc_]
   rate = k1 * AMPAR_memb_slash_A831_star__B * PP1_PSD_slash_PP1_minus_active_PSD - k2 * PP1_PSD_slash_PP1_minus_active_PSD_slash_PP1_sbo_11_sbc__slash_PP1_sbo_11_sbc__cplx
   with k1 = 8.7498e-18 litre^2 10^-6 mole^-1 second^-1, k2 = 1.4e-17 litre second^-1
310. PP1_PSD_slash_PP1_minus_active_PSD_slash_PP1_sbo_11_sbc__2: PP1_PSD_slash_PP1_minus_active_PSD_slash_PP1_sbo_11_sbc__slash_PP1_sbo_11_sbc__cplx [geometry_sbo_1_sbc_] => AMPAR_memb_slash_A_B [geometry_sbo_1_sbc_] + PP1_PSD_slash_PP1_minus_active_PSD [geometry_sbo_1_sbc_]
   rate = k3 * PP1_PSD_slash_PP1_minus_active_PSD_slash_PP1_sbo_11_sbc__slash_PP1_sbo_11_sbc__cplx
   with k3 = 3.5e-18 litre second^-1
311. PP1_PSD_slash_PP1_minus_active_PSD_slash_PP1_sbo_12_sbc__1: AMPAR_memb_slash_A845_star__B831_star_845_star_ [geometry_sbo_1_sbc_] + PP1_PSD_slash_PP1_minus_active_PSD [geometry_sbo_1_sbc_] <=> PP1_PSD_slash_PP1_minus_active_PSD_slash_PP1_sbo_12_sbc__slash_PP1_sbo_12_sbc__cplx [geometry_sbo_1_sbc_]
   rate = k1 * AMPAR_memb_slash_A845_star__B831_star_845_star_ * PP1_PSD_slash_PP1_minus_active_PSD - k2 * PP1_PSD_slash_PP1_minus_active_PSD_slash_PP1_sbo_12_sbc__slash_PP1_sbo_12_sbc__cplx
   with k1 = 8.7498e-18 litre^2 10^-6 mole^-1 second^-1, k2 = 6.8e-18 litre second^-1
312. PP1_PSD_slash_PP1_minus_active_PSD_slash_PP1_sbo_12_sbc__2: PP1_PSD_slash_PP1_minus_active_PSD_slash_PP1_sbo_12_sbc__slash_PP1_sbo_12_sbc__cplx [geometry_sbo_1_sbc_] => AMPAR_memb_slash_A_B831_star_845_star_ [geometry_sbo_1_sbc_] + PP1_PSD_slash_PP1_minus_active_PSD [geometry_sbo_1_sbc_]
   rate = k3 * PP1_PSD_slash_PP1_minus_active_PSD_slash_PP1_sbo_12_sbc__slash_PP1_sbo_12_sbc__cplx
   with k3 = 1.7e-18 litre second^-1
313. PP1_PSD_slash_PP1_minus_active_PSD_slash_PP1_sbo_13_sbc__1: AMPAR_memb_slash_A845_star__B831_star_845_star_ [geometry_sbo_1_sbc_] + PP1_PSD_slash_PP1_minus_active_PSD [geometry_sbo_1_sbc_] <=> PP1_PSD_slash_PP1_minus_active_PSD_slash_PP1_sbo_13_sbc__slash_PP1_sbo_13_sbc__cplx [geometry_sbo_1_sbc_]
   rate = k1 * AMPAR_memb_slash_A845_star__B831_star_845_star_ * PP1_PSD_slash_PP1_minus_active_PSD - k2 * PP1_PSD_slash_PP1_minus_active_PSD_slash_PP1_sbo_13_sbc__slash_PP1_sbo_13_sbc__cplx
   with k1 = 8.7498e-18 litre^2 10^-6 mole^-1 second^-1, k2 = 6.8e-18 litre second^-1
314. PP1_PSD_slash_PP1_minus_active_PSD_slash_PP1_sbo_13_sbc__2: PP1_PSD_slash_PP1_minus_active_PSD_slash_PP1_sbo_13_sbc__slash_PP1_sbo_13_sbc__cplx [geometry_sbo_1_sbc_] => AMPAR_memb_slash_A845_star__B831_star_ [geometry_sbo_1_sbc_] + PP1_PSD_slash_PP1_minus_active_PSD [geometry_sbo_1_sbc_]
   rate = k3 * PP1_PSD_slash_PP1_minus_active_PSD_slash_PP1_sbo_13_sbc__slash_PP1_sbo_13_sbc__cplx
   with k3 = 1.7e-18 litre second^-1
315. PP1_PSD_slash_PP1_minus_active_PSD_slash_PP1_sbo_14_sbc__1: AMPAR_memb_slash_A_B831_star_845_star_ [geometry_sbo_1_sbc_] + PP1_PSD_slash_PP1_minus_active_PSD [geometry_sbo_1_sbc_] <=> PP1_PSD_slash_PP1_minus_active_PSD_slash_PP1_sbo_14_sbc__slash_PP1_sbo_14_sbc__cplx [geometry_sbo_1_sbc_]
   rate = k1 * AMPAR_memb_slash_A_B831_star_845_star_ * PP1_PSD_slash_PP1_minus_active_PSD - k2 * PP1_PSD_slash_PP1_minus_active_PSD_slash_PP1_sbo_14_sbc__slash_PP1_sbo_14_sbc__cplx
   with k1 = 8.7498e-18 litre^2 10^-6 mole^-1 second^-1, k2 = 6.8e-18 litre second^-1